arabinan degradation locus of  Bifidobacterium longum JCM 1217 (PUL0720)

Experimentally studied polysaccharide utilization locus (dbCAN-PUL).
Substrate: arabinan
Direction: degradation
Organism:  Bifidobacterium longum JCM 1217
Genome: NC_015067.1, 266861-284077
Loci: BLLJ_RS01065-BLLJ_RS01100 (BLLJ_0207-BLLJ_0213)
Evidence: HPAEC-PAD, enzyme kinetic analysis, thin layer chromatography, recombinant protein expression, gene mutant
PMID: 24385433
CAZyme families: GH121,GH127,GH43_29
Paper: Characterization of a novel beta-L-arabinofuranosidase in Bifidobacterium longum: functional elucidation of a DUF1680 protein family member. 24385433, J Biol Chem. 2014 Feb 21;289(8):5240-9. doi: 10.1074/jbc.M113.528711. Epub 2014 Jan 2.

Pfam DUF1680 (PF07944) is an uncharacterized protein family conserved in many species of bacteria, actinomycetes, fungi, and plants. Previously, we cloned and characterized the hypBA2 gene as a beta-L-arabinobiosidase in Bifidobacterium longum JCM 1217. In this study, we cloned a DUF1680 family member, the hypBA1 gene, which constitutes a gene cluster with hypBA2. HypBA1 is a novel beta-L-arabinofuranosidase that liberates L-arabinose from the L-arabinofuranose (Araf)-beta1,2-Araf disaccharide. HypBA1 also transglycosylates 1-alkanols with retention of the anomeric configuration. Mutagenesis and azide rescue experiments indicated that Glu-338 is a critical residue for catalytic activity. This study provides the first characterization of a DUF1680 family member, which defines a new family of glycoside hydrolases, the glycoside hydrolase family 127.

Genes in order:

BLLJ_RS01065, 1-1023 (-): transcription factor, LacI,DBD-SUPERFAMILY + 0036955
BLLJ_RS01075, 1509-2834 (+): signal transduction protein, SBP_bac_1
BLLJ_RS01080, 3122-4048 (+): transporter, TC 3.A.1.1.7
BLLJ_RS01085, 4069-4887 (+): transporter, TC 3.A.1.1.25
BLLJ_RS01090 (hypBA1), 4890-6866 (+): CAZyme, GH127
BLLJ_RS01095 (hypBA2), 7565-13396 (+): CAZyme, GH121
BLLJ_RS01100, 13501-17217 (+): CAZyme, GH43_29